Chorismate biosynthesis in Burkholderia cenocepacia (strain ATCC BAA-245 / DSM 16553 / LMG 16656 / NCTC 13227 / J2315 / CF5610) (Burkholderia cepacia (strain J2315))

Class: Metabolic intermediate biosynthesis

Sub-pathway: chorismate from D-erythrose 4-phosphate and phosphoenolpyruvate
Step 2 of 7: 3-dehydroquinate synthase, gene aroB (BceJ2315_02820), UniProt B4E603, EC 4.2.3.4
  7-phospho-2-dehydro-3-deoxy-D-arabino-heptonate = 3-dehydroquinate + phosphate [RHEA:21968]
  Cofactors: Co(2+), Zn(2+), NAD(+)
  Location: Cytoplasm
  Evidence for the pathway: by sequence model
Step 6 of 7: 3-phosphoshikimate 1-carboxyvinyltransferase, gene aroA (BceJ2315_28880), UniProt B4EB42, EC 2.5.1.19
  3-phosphoshikimate + phosphoenolpyruvate => 5-O-(1-carboxyvinyl)-3-phosphoshikimate + phosphate [RHEA:21256]
  Location: Cytoplasm
  Evidence for the pathway: by sequence model
Step 7 of 7: Chorismate synthase, gene aroC (BceJ2315_14340), UniProt B4E7H2, EC 4.2.3.5
  5-O-(1-carboxyvinyl)-3-phosphoshikimate = chorismate + phosphate [RHEA:21020]
  Cofactors: FMNH2
  Evidence for the pathway: by sequence model
